EC 1.1.1.34: hydroxymethylglutaryl-CoA reductase (NADPH) (BRENDA) (part 5 of 9)

Protein in Phaedon cochleariae: studied in [Burse 2008]
Natural substrates and products in Phaedon cochleariae: hydroxymethylglutaryl-CoA + NADPH + H+ -> mevalonate + NADP+ + CoA (HMGR is the key regulatory enzyme of the mevalonate pathway and also the iridoid biosynthesis, it is highly regulated itself, HMGR may represent a regulator in maintenance of homeostasis between de novo produced and sequestered intermediates of iridoid metabolism, overview) [Burse 2008]; HMGR activity is not only diminished in iridoid producers but most likely prevalent within the Chrysomelina subtribe and also within the insecta [Burse 2008]
Substrates and products in Phaedon cochleariae: hydroxymethylglutaryl-CoA + NADPH + H+ -> mevalonate + NADP+ + CoA (the enzyme utilizes two molecules of NADPH to mediate the four-electron reduction of HMG-CoA to the carboxylic acid mevalonate, homology modeling of the catalytic domain) [Burse 2008]
Cofactors in Phaedon cochleariae: NADPH [Burse 2008]
Inhibitors (-) in Phaedon cochleariae: 8-hydroxygeraniol (competitive inhibition mechanism, binds at the catalytic site, docking experiments, overview) [Burse 2008]; fluvastatin [Burse 2008]; no inhibition by geraniol or by its glucoside and thioglucoside [Burse 2008]
IC50 in Phaedon cochleariae: 0.00022 mM for fluvastatin (pH 6.8, 30°C) [Burse 2008]; 1.2 mM for 8-hydroxygeraniol (pH 6.8, 30°C, recombinant catalytic domain) [Burse 2008]
Localisation in Phaedon cochleariae: membrane (a transmembrane enzyme) [Burse 2008]
Source tissue in Phaedon cochleariae: larva [Burse 2008]
Post-translational modification in Phaedon cochleariae: glycoprotein (the enzyme sequence contains a glycosylation site) [Burse 2008]; phosphoprotein (the enzyme sequence contains a phosphorylation site) [Burse 2008]
Subunits in Phaedon cochleariae: x * 54500, recombinant His-tagged catalytic domain, SDS-PAGE [Burse 2008]; dimer (2 * 97100, about, sequence calculation) [Burse 2008]; homology modeling of the catalytic domain [Burse 2008]
Molecular weight in Phaedon cochleariae: 54500 Da (x * 54500, recombinant His-tagged catalytic domain, SDS-PAGE) [Burse 2008]; 97100 Da (2 * 97100, about, sequence calculation) [Burse 2008]
pH optimum in Phaedon cochleariae: 7.4 (MOPS buffer) [Burse 2008]; 7.5 (phosphate buffer) [Burse 2008]
Temperature optimum in Phaedon cochleariae: 30 °C [Burse 2008]
Temperature range in Phaedon cochleariae: 25-35 °C [Burse 2008]
pI in Phaedon cochleariae: 5.9 (sequence calculation) [Burse 2008]
Cloning in Phaedon cochleariae: expression of the His-tagged catalytic domain of the enzyme, residues E416-F887, in Escherichia coli [Burse 2008]
Purification in Phaedon cochleariae: recombinant His-tagged catalytic domain from Escherichia coli by nickel affinity chromatography [Burse 2008]
Names used in Phaedon cochleariae: HMGR [Burse 2008]

Protein in Nicotiana tabacum: studied in [Campos 2014]
Natural substrates and products in Nicotiana tabacum: (R)-mevalonate + CoA + 2 NADP+ <=> (S)-3-hydroxy-3-methylglutaryl-CoA + 2 NADPH + 2 H+ [Campos 2014]; (S)-3-hydroxy-3-methylglutaryl-CoA + 2 NADPH + 2 H+ <=> (R)-mevalonate + CoA + 2 NADP+ [Campos 2014]
Substrates and products in Nicotiana tabacum: assay method development: the eukaryotic enzyme HMGR catalyzes the stereospecific NADPH-dependent reductive deacylation of (3S)-HMG-CoA to (3R)-mevalonic acid. The HMGR assay reaction product is subsequently converted to mevalonolactone by heating in acid medium. The heat treatment also hydrolyses (S)-3-hydroxy-3-methylglutaryl-CoA to free hydroxy-3-methylglutaric acid and CoASH, analysis by TLC [Campos 2014]
Cofactors in Nicotiana tabacum: NADP+ [Campos 2014]; NADPH [Campos 2014]
Metals and ions in Nicotiana tabacum: Ca2+ (activates) [Campos 2014]
Activators (+) in Nicotiana tabacum: DTT [Campos 2014]
Function in Nicotiana tabacum: evolution (not only the sequence of the catalytic domain of enzyme HMGR but also its quaternary structure is conserved in high eukaryotes. HMGR is encoded by a multigene family) [Campos 2014]; metabolism (HMG-CoA reductase (HMGR) catalyzes the first committed step of the mevalonate pathway for isoprenoid biosynthesis, consisting in the NADPH-mediated reductive deacylation of HMG-CoA to mevalonic acid. The enzyme exerts a key regulatory role on the flux of the mevalonate pathway in all eukaryotes) [Campos 2014]; physiological function (in plants, the enzyme is critical not only for normal growth and development but also for the adaptation to diverse challenging conditions. Plant HMGR is controlled at transcriptional and posttranslational levels in response to many developmental and environmental signals such as phytohormones, calcium, calmodulin, light, wounding, elicitor treatment, and pathogen attack. Protein degradation, inhibition, or activation by calcium, and phosphorylation at a conserved site of the catalytic domain are mechanisms by which plant HMGR is posttranslationally modulated) [Campos 2014]
Localisation in Nicotiana tabacum: endoplasmic reticulum membrane [Campos 2014]
Source tissue in Nicotiana tabacum: BY-2 cell [Campos 2014]; callus [Campos 2014]; cell culture [Campos 2014]; KY-14 cell [Campos 2014]; leaf (expanded) [Campos 2014]; seed (developing) [Campos 2014]; seedling (aerial part and full seedling) [Campos 2014]
Post-translational modification in Nicotiana tabacum: protein degradation, inhibition, or activation by calcium, and phosphorylation at a conserved site of the catalytic domain are mechanisms by which plant enzyme HMGR is posttranslationally modulated [Campos 2014]; phosphoprotein (phosphorylation at a conserved site of the catalytic domain of enzyme HMGR) [Campos 2014]
Subunits in Nicotiana tabacum: x * 63000-70000 [Campos 2014]
pH optimum in Nicotiana tabacum: 7.2 (assay at) [Campos 2014]
Temperature optimum in Nicotiana tabacum: 37 °C (assay at) [Campos 2014]
Oxidation stability in Nicotiana tabacum: the catalytic activity of plant HMGR depends on free thiol groups and a reducing agent is used to protect their reduced state. DTT is better than 2-mercaptoethanol or glutathione for this purpose [Campos 2014]
Names used in Nicotiana tabacum: 3-hydroxy-3-methylglutaryl CoA reductase [Campos 2014]; HMGR [Campos 2014]

Protein in Nepeta cataria: studied in [Arebalo 1984, Campos 2014]
Natural substrates and products in Nepeta cataria: 3-hydroxy-3-methylglutaryl-CoA + NADPH -> (R)-mevalonate + CoA + NADP+ [Arebalo 1984]; (R)-mevalonate + CoA + 2 NADP+ <=> (S)-3-hydroxy-3-methylglutaryl-CoA + 2 NADPH + 2 H+ [Campos 2014]; (S)-3-hydroxy-3-methylglutaryl-CoA + 2 NADPH + 2 H+ <=> (R)-mevalonate + CoA + 2 NADP+ [Campos 2014]
Substrates and products in Nepeta cataria: assay method development: the eukaryotic enzyme HMGR catalyzes the stereospecific NADPH-dependent reductive deacylation of (3S)-HMG-CoA to (3R)-mevalonic acid. The HMGR assay reaction product is subsequently converted to mevalonolactone by heating in acid medium. The heat treatment also hydrolyses (S)-3-hydroxy-3-methylglutaryl-CoA to free hydroxy-3-methylglutaric acid and CoASH, analysis by TLC [Campos 2014]
Cofactors in Nepeta cataria: NADPH [Arebalo 1984, Campos 2014]; NADP+ [Campos 2014]
Metals and ions in Nepeta cataria: Ca2+ (activates) [Campos 2014]
Activators (+) in Nepeta cataria: DTT [Campos 2014]
Specific activity in Nepeta cataria: 0.003 µmol/min/mg [Arebalo 1984]
Function in Nepeta cataria: evolution (not only the sequence of the catalytic domain of enzyme HMGR but also its quaternary structure is conserved in high eukaryotes. HMGR is encoded by a multigene family) [Campos 2014]; metabolism (HMG-CoA reductase (HMGR) catalyzes the first committed step of the mevalonate pathway for isoprenoid biosynthesis, consisting in the NADPH-mediated reductive deacylation of HMG-CoA to mevalonic acid. The enzyme exerts a key regulatory role on the flux of the mevalonate pathway in all eukaryotes) [Campos 2014]; physiological function (in plants, the enzyme is critical not only for normal growth and development but also for the adaptation to diverse challenging conditions. Plant HMGR is controlled at transcriptional and posttranslational levels in response to many developmental and environmental signals such as phytohormones, calcium, calmodulin, light, wounding, elicitor treatment, and pathogen attack. Protein degradation, inhibition, or activation by calcium, and phosphorylation at a conserved site of the catalytic domain are mechanisms by which plant HMGR is posttranslationally modulated) [Campos 2014]
Localisation in Nepeta cataria: chloroplast [Arebalo 1984]; cytosol [Arebalo 1984]; endoplasmic reticulum membrane [Campos 2014]
Source tissue in Nepeta cataria: leaf [Arebalo 1984, Campos 2014]; callus [Campos 2014]
Post-translational modification in Nepeta cataria: protein degradation, inhibition, or activation by calcium, and phosphorylation at a conserved site of the catalytic domain are mechanisms by which plant enzyme HMGR is posttranslationally modulated [Campos 2014]; phosphoprotein (phosphorylation at a conserved site of the catalytic domain of enzyme HMGR) [Campos 2014]
Subunits in Nepeta cataria: x * 63000-70000 [Campos 2014]
pH optimum in Nepeta cataria: 7.2 (assay at) [Campos 2014]
Temperature optimum in Nepeta cataria: 37 °C (assay at) [Arebalo 1984, Campos 2014]
Oxidation stability in Nepeta cataria: the catalytic activity of plant HMGR depends on free thiol groups and a reducing agent is used to protect their reduced state. DTT is better than 2-mercaptoethanol or glutathione for this purpose [Campos 2014]
Names used in Nepeta cataria: 3-hydroxy-3-methylglutaryl CoA reductase [Campos 2014]; HMGR [Campos 2014]

Protein in Enterococcus faecalis: dual-function enzyme with acetoacetyl-coenzyme A thiolase and 3-hydroxy-3-methylglutaryl-coenzyme A reductase activities [Hedl 2002]
Reaction and mechanism in Enterococcus faecalis: (R)-mevalonate + CoA + 2 NADP+ = (S)-3-hydroxy-3-methylglutaryl-CoA + 2 NADPH + 2 H+ (via mevaldehyde as an intermediate product) [Hedl 2002]
Natural substrates and products in Enterococcus faecalis: (S)-3-hydroxy-3-methylglutaryl-CoA + 2 NADPH + 2 H+ <=> (R)-mevalonate + CoA + 2 NADP+ (involved in isopentenyl diphosphate biosynthesis, mevalonate pathway overview) [Hedl 2002]; acetyl-CoA <=> acetoacetyl-CoA + CoA [Hedl 2002]
Substrates and products in Enterococcus faecalis: (S)-3-hydroxy-3-methylglutaryl-CoA + 2 NADPH + 2 H+ <=> (R)-mevalonate + CoA + 2 NADP+ (overall reaction) [Hedl 2002]; (S)-3-hydroxy-3-methylglutaryl-CoA + NADPH + H+ <=> mevaldehyde + CoA + NADP+ (first step reaction) [Hedl 2002]; mevaldehyde + NADPH + H+ <=> (R)-mevalonate + NADP+ (second step reaction) [Hedl 2002]
KM in Enterococcus faecalis: 0.02 mM for (S)-3-hydroxy-3-methylglutaryl-CoA (pH 6.5, 37°C) [Hedl 2002]; 0.03 mM for NADPH (pH 6.5, 37°C, (S)-3-hydroxy-3-methylglutaryl-CoA reduction) [Hedl 2002]; 0.22 mM for CoA (pH 6.5, 37°C, mevaldehyde oxidation) [Hedl 2002]; 0.23 mM for CoA (pH 6.5, 37°C, mevalonate oxidation) [Hedl 2002]; 0.25 mM for NADPH (pH 6.5, 37°C, mevaldehyde reduction) [Hedl 2002]; 0.25 mM for NADP+ (pH 6.5, 37°C, mevalonate oxidation) [Hedl 2002]; 0.66 mM for mevaldehyde (pH 6.5, 37°C, oxidation) [Hedl 2002]; 0.67 mM for NADP+ (pH 6.5, 37°C, mevaldehyde oxidation) [Hedl 2002]; 1 mM for (R)-mevalonate (pH 6.5, 37°C, oxidation) [Hedl 2002]; 3.8 mM for mevaldehyde (pH 6.5, 37°C, reduction) [Hedl 2002]
pH optimum in Enterococcus faecalis: 6.5 ((S)-3-hydroxy-3-methylglutaryl-CoA reduction) [Hedl 2002]; 7 ((R)-mevalonate oxidation) [Hedl 2002]; 9.5 (acetoacetyl-coenzyme A thiolysis) [Hedl 2002]; 10.5 (acetoacetyl-coenzyme A synthesis) [Hedl 2002]
Temperature optimum in Enterococcus faecalis: 37 °C (about, acetoacetyl-coenzyme A synthesis and thiolysis) [Hedl 2002]
Cloning in Enterococcus faecalis: expression in Escherichia coli strain DH5alpha as His-tagged enzyme [Hedl 2002]
Purification in Enterococcus faecalis: recombinant His-tagged enzyme from Escherichia coli by nickel-affinity chromatography [Hedl 2002]
Names used in Enterococcus faecalis: acetoacetyl-coenzyme A thiolase/3-hydroxy-3-methylglutaryl-coenzyme A reductase [Hedl 2002]

Protein in Glycine max: studied in [Campos 2014]
Natural substrates and products in Glycine max: (R)-mevalonate + CoA + 2 NADP+ <=> (S)-3-hydroxy-3-methylglutaryl-CoA + 2 NADPH + 2 H+ [Campos 2014]; (S)-3-hydroxy-3-methylglutaryl-CoA + 2 NADPH + 2 H+ <=> (R)-mevalonate + CoA + 2 NADP+ [Campos 2014]
Substrates and products in Glycine max: assay method development: the eukaryotic enzyme HMGR catalyzes the stereospecific NADPH-dependent reductive deacylation of (3S)-HMG-CoA to (3R)-mevalonic acid. The HMGR assay reaction product is subsequently converted to mevalonolactone by heating in acid medium. The heat treatment also hydrolyses (S)-3-hydroxy-3-methylglutaryl-CoA to free hydroxy-3-methylglutaric acid and CoASH, analysis by TLC [Campos 2014]
Cofactors in Glycine max: NADP+ [Campos 2014]; NADPH [Campos 2014]
Metals and ions in Glycine max: Ca2+ (activates) [Campos 2014]
Activators (+) in Glycine max: DTT [Campos 2014]
Function in Glycine max: evolution (not only the sequence of the catalytic domain of enzyme HMGR but also its quaternary structure is conserved in high eukaryotes. HMGR is encoded by a multigene family) [Campos 2014]; metabolism (HMG-CoA reductase (HMGR) catalyzes the first committed step of the mevalonate pathway for isoprenoid biosynthesis, consisting in the NADPH-mediated reductive deacylation of HMG-CoA to mevalonic acid. The enzyme exerts a key regulatory role on the flux of the mevalonate pathway in all eukaryotes) [Campos 2014]; physiological function (in plants, the enzyme is critical not only for normal growth and development but also for the adaptation to diverse challenging conditions. Plant HMGR is controlled at transcriptional and posttranslational levels in response to many developmental and environmental signals such as phytohormones, calcium, calmodulin, light, wounding, elicitor treatment, and pathogen attack. Protein degradation, inhibition, or activation by calcium, and phosphorylation at a conserved site of the catalytic domain are mechanisms by which plant HMGR is posttranslationally modulated) [Campos 2014]
Localisation in Glycine max: endoplasmic reticulum membrane [Campos 2014]
Source tissue in Glycine max: cell culture [Campos 2014]; cotyledon [Campos 2014]; hypocotyl [Campos 2014]; root [Campos 2014]; seedling (apical part) [Campos 2014]
Post-translational modification in Glycine max: protein degradation, inhibition, or activation by calcium, and phosphorylation at a conserved site of the catalytic domain are mechanisms by which plant enzyme HMGR is posttranslationally modulated [Campos 2014]; phosphoprotein (phosphorylation at a conserved site of the catalytic domain of enzyme HMGR) [Campos 2014]
Subunits in Glycine max: x * 63000-70000 [Campos 2014]
pH optimum in Glycine max: 7.2 (assay at) [Campos 2014]
Temperature optimum in Glycine max: 37 °C (assay at) [Campos 2014]
Oxidation stability in Glycine max: the catalytic activity of plant HMGR depends on free thiol groups and a reducing agent is used to protect their reduced state. DTT is better than 2-mercaptoethanol or glutathione for this purpose [Campos 2014]
Names used in Glycine max: 3-hydroxy-3-methylglutaryl CoA reductase [Campos 2014]; HMGR [Campos 2014]

Protein in Parthenium argentatum: studied in [Campos 2014]
Natural substrates and products in Parthenium argentatum: (R)-mevalonate + CoA + 2 NADP+ <=> (S)-3-hydroxy-3-methylglutaryl-CoA + 2 NADPH + 2 H+ [Campos 2014]; (S)-3-hydroxy-3-methylglutaryl-CoA + 2 NADPH + 2 H+ <=> (R)-mevalonate + CoA + 2 NADP+ [Campos 2014]
Substrates and products in Parthenium argentatum: assay method development: the eukaryotic enzyme HMGR catalyzes the stereospecific NADPH-dependent reductive deacylation of (3S)-HMG-CoA to (3R)-mevalonic acid. The HMGR assay reaction product is subsequently converted to mevalonolactone by heating in acid medium. The heat treatment also hydrolyses (S)-3-hydroxy-3-methylglutaryl-CoA to free hydroxy-3-methylglutaric acid and CoASH, analysis by TLC [Campos 2014]
Cofactors in Parthenium argentatum: NADP+ [Campos 2014]; NADPH [Campos 2014]
Metals and ions in Parthenium argentatum: Ca2+ (activates) [Campos 2014]
Activators (+) in Parthenium argentatum: DTT [Campos 2014]
Function in Parthenium argentatum: evolution (not only the sequence of the catalytic domain of enzyme HMGR but also its quaternary structure is conserved in high eukaryotes. HMGR is encoded by a multigene family) [Campos 2014]; metabolism (HMG-CoA reductase (HMGR) catalyzes the first committed step of the mevalonate pathway for isoprenoid biosynthesis, consisting in the NADPH-mediated reductive deacylation of HMG-CoA to mevalonic acid. The enzyme exerts a key regulatory role on the flux of the mevalonate pathway in all eukaryotes) [Campos 2014]; physiological function (in plants, the enzyme is critical not only for normal growth and development but also for the adaptation to diverse challenging conditions. Plant HMGR is controlled at transcriptional and posttranslational levels in response to many developmental and environmental signals such as phytohormones, calcium, calmodulin, light, wounding, elicitor treatment, and pathogen attack. Protein degradation, inhibition, or activation by calcium, and phosphorylation at a conserved site of the catalytic domain are mechanisms by which plant HMGR is posttranslationally modulated) [Campos 2014]
Localisation in Parthenium argentatum: endoplasmic reticulum membrane [Campos 2014]
Source tissue in Parthenium argentatum: bark [Campos 2014]; leaf (fully expanded) [Campos 2014]; stem (lower) [Campos 2014]
Post-translational modification in Parthenium argentatum: protein degradation, inhibition, or activation by calcium, and phosphorylation at a conserved site of the catalytic domain are mechanisms by which plant enzyme HMGR is posttranslationally modulated [Campos 2014]; phosphoprotein (phosphorylation at a conserved site of the catalytic domain of enzyme HMGR) [Campos 2014]
Subunits in Parthenium argentatum: x * 63000-70000 [Campos 2014]
pH optimum in Parthenium argentatum: two pH optima are found, corresponding to HMGR from the heavy or the light fractions: pH 7.0 and pH 75, respectively [Campos 2014]; 7 [Campos 2014]; 7.5 [Campos 2014]
Temperature optimum in Parthenium argentatum: 37 °C (assay at) [Campos 2014]
Oxidation stability in Parthenium argentatum: the catalytic activity of plant HMGR depends on free thiol groups and a reducing agent is used to protect their reduced state. DTT is better than 2-mercaptoethanol or glutathione for this purpose [Campos 2014]
Names used in Parthenium argentatum: 3-hydroxy-3-methylglutaryl CoA reductase [Campos 2014]; HMGR [Campos 2014]

Protein in Picea abies: studied in [Campos 2014]
Natural substrates and products in Picea abies: (R)-mevalonate + CoA + 2 NADP+ <=> (S)-3-hydroxy-3-methylglutaryl-CoA + 2 NADPH + 2 H+ [Campos 2014]; (S)-3-hydroxy-3-methylglutaryl-CoA + 2 NADPH + 2 H+ <=> (R)-mevalonate + CoA + 2 NADP+ [Campos 2014]
Substrates and products in Picea abies: assay method development: the eukaryotic enzyme HMGR catalyzes the stereospecific NADPH-dependent reductive deacylation of (3S)-HMG-CoA to (3R)-mevalonic acid. The HMGR assay reaction product is subsequently converted to mevalonolactone by heating in acid medium. The heat treatment also hydrolyses (S)-3-hydroxy-3-methylglutaryl-CoA to free hydroxy-3-methylglutaric acid and CoASH, analysis by TLC [Campos 2014]
Cofactors in Picea abies: NADP+ [Campos 2014]; NADPH [Campos 2014]
Metals and ions in Picea abies: Ca2+ (activates) [Campos 2014]
Activators (+) in Picea abies: DTT [Campos 2014]
Function in Picea abies: evolution (not only the sequence of the catalytic domain of enzyme HMGR but also its quaternary structure is conserved in high eukaryotes. HMGR is encoded by a multigene family) [Campos 2014]; metabolism (HMG-CoA reductase (HMGR) catalyzes the first committed step of the mevalonate pathway for isoprenoid biosynthesis, consisting in the NADPH-mediated reductive deacylation of HMG-CoA to mevalonic acid. The enzyme exerts a key regulatory role on the flux of the mevalonate pathway in all eukaryotes) [Campos 2014]; physiological function (in plants, the enzyme is critical not only for normal growth and development but also for the adaptation to diverse challenging conditions. Plant HMGR is controlled at transcriptional and posttranslational levels in response to many developmental and environmental signals such as phytohormones, calcium, calmodulin, light, wounding, elicitor treatment, and pathogen attack. Protein degradation, inhibition, or activation by calcium, and phosphorylation at a conserved site of the catalytic domain are mechanisms by which plant HMGR is posttranslationally modulated) [Campos 2014]
Localisation in Picea abies: endoplasmic reticulum membrane [Campos 2014]
Source tissue in Picea abies: callus [Campos 2014]; cell culture [Campos 2014]; leaf [Campos 2014]; seedling [Campos 2014]
Post-translational modification in Picea abies: protein degradation, inhibition, or activation by calcium, and phosphorylation at a conserved site of the catalytic domain are mechanisms by which plant enzyme HMGR is posttranslationally modulated [Campos 2014]; phosphoprotein (phosphorylation at a conserved site of the catalytic domain of enzyme HMGR) [Campos 2014]
Subunits in Picea abies: x * 63000-70000 [Campos 2014]
pH optimum in Picea abies: 7.2 (assay at) [Campos 2014]
Temperature optimum in Picea abies: 37 °C (assay at) [Campos 2014]
Oxidation stability in Picea abies: the catalytic activity of plant HMGR depends on free thiol groups and a reducing agent is used to protect their reduced state. DTT is better than 2-mercaptoethanol or glutathione for this purpose [Campos 2014]
Names used in Picea abies: 3-hydroxy-3-methylglutaryl CoA reductase [Campos 2014]; HMGR [Campos 2014]

Protein in Euphorbia lathyris: studied in [Campos 2014]
Natural substrates and products in Euphorbia lathyris: (R)-mevalonate + CoA + 2 NADP+ <=> (S)-3-hydroxy-3-methylglutaryl-CoA + 2 NADPH + 2 H+ [Campos 2014]; (S)-3-hydroxy-3-methylglutaryl-CoA + 2 NADPH + 2 H+ <=> (R)-mevalonate + CoA + 2 NADP+ [Campos 2014]
Substrates and products in Euphorbia lathyris: assay method development: the eukaryotic enzyme HMGR catalyzes the stereospecific NADPH-dependent reductive deacylation of (3S)-HMG-CoA to (3R)-mevalonic acid. The HMGR assay reaction product is subsequently converted to mevalonolactone by heating in acid medium. The heat treatment also hydrolyses (S)-3-hydroxy-3-methylglutaryl-CoA to free hydroxy-3-methylglutaric acid and CoASH, analysis by TLC [Campos 2014]
Cofactors in Euphorbia lathyris: NADP+ [Campos 2014]; NADPH [Campos 2014]
Metals and ions in Euphorbia lathyris: Ca2+ (activates) [Campos 2014]
Activators (+) in Euphorbia lathyris: DTT [Campos 2014]
Function in Euphorbia lathyris: evolution (not only the sequence of the catalytic domain of enzyme HMGR but also its quaternary structure is conserved in high eukaryotes. HMGR is encoded by a multigene family) [Campos 2014]; metabolism (HMG-CoA reductase (HMGR) catalyzes the first committed step of the mevalonate pathway for isoprenoid biosynthesis, consisting in the NADPH-mediated reductive deacylation of HMG-CoA to mevalonic acid. The enzyme exerts a key regulatory role on the flux of the mevalonate pathway in all eukaryotes) [Campos 2014]; physiological function (in plants, the enzyme is critical not only for normal growth and development but also for the adaptation to diverse challenging conditions. Plant HMGR is controlled at transcriptional and posttranslational levels in response to many developmental and environmental signals such as phytohormones, calcium, calmodulin, light, wounding, elicitor treatment, and pathogen attack. Protein degradation, inhibition, or activation by calcium, and phosphorylation at a conserved site of the catalytic domain are mechanisms by which plant HMGR is posttranslationally modulated) [Campos 2014]
Localisation in Euphorbia lathyris: endoplasmic reticulum membrane [Campos 2014]
Source tissue in Euphorbia lathyris: latex [Campos 2014]; leaf [Campos 2014]; stem [Campos 2014]
Post-translational modification in Euphorbia lathyris: protein degradation, inhibition, or activation by calcium, and phosphorylation at a conserved site of the catalytic domain are mechanisms by which plant enzyme HMGR is posttranslationally modulated [Campos 2014]; phosphoprotein (phosphorylation at a conserved site of the catalytic domain of enzyme HMGR) [Campos 2014]
Subunits in Euphorbia lathyris: x * 63000-70000 [Campos 2014]
pH optimum in Euphorbia lathyris: 7.2 (assay at) [Campos 2014]
Temperature optimum in Euphorbia lathyris: 37 °C (assay at) [Campos 2014]
Oxidation stability in Euphorbia lathyris: the catalytic activity of plant HMGR depends on free thiol groups and a reducing agent is used to protect their reduced state. DTT is better than 2-mercaptoethanol or glutathione for this purpose [Campos 2014]
Names used in Euphorbia lathyris: 3-hydroxy-3-methylglutaryl CoA reductase [Campos 2014]; HMGR [Campos 2014]

Protein in Bixa orellana: studied in [Campos 2014]
Natural substrates and products in Bixa orellana: (R)-mevalonate + CoA + 2 NADP+ <=> (S)-3-hydroxy-3-methylglutaryl-CoA + 2 NADPH + 2 H+ [Campos 2014]; (S)-3-hydroxy-3-methylglutaryl-CoA + 2 NADPH + 2 H+ <=> (R)-mevalonate + CoA + 2 NADP+ [Campos 2014]
Substrates and products in Bixa orellana: assay method development: the eukaryotic enzyme HMGR catalyzes the stereospecific NADPH-dependent reductive deacylation of (3S)-HMG-CoA to (3R)-mevalonic acid. The HMGR assay reaction product is subsequently converted to mevalonolactone by heating in acid medium. The heat treatment also hydrolyses (S)-3-hydroxy-3-methylglutaryl-CoA to free hydroxy-3-methylglutaric acid and CoASH, analysis by TLC [Campos 2014]
Cofactors in Bixa orellana: NADP+ [Campos 2014]; NADPH [Campos 2014]
Metals and ions in Bixa orellana: Ca2+ (activates) [Campos 2014]
Activators (+) in Bixa orellana: DTT [Campos 2014]
Function in Bixa orellana: evolution (not only the sequence of the catalytic domain of enzyme HMGR but also its quaternary structure is conserved in high eukaryotes. HMGR is encoded by a multigene family) [Campos 2014]; metabolism (HMG-CoA reductase (HMGR) catalyzes the first committed step of the mevalonate pathway for isoprenoid biosynthesis, consisting in the NADPH-mediated reductive deacylation of HMG-CoA to mevalonic acid. The enzyme exerts a key regulatory role on the flux of the mevalonate pathway in all eukaryotes) [Campos 2014]; physiological function (in plants, the enzyme is critical not only for normal growth and development but also for the adaptation to diverse challenging conditions. Plant HMGR is controlled at transcriptional and posttranslational levels in response to many developmental and environmental signals such as phytohormones, calcium, calmodulin, light, wounding, elicitor treatment, and pathogen attack. Protein degradation, inhibition, or activation by calcium, and phosphorylation at a conserved site of the catalytic domain are mechanisms by which plant HMGR is posttranslationally modulated) [Campos 2014]
Localisation in Bixa orellana: endoplasmic reticulum membrane [Campos 2014]
Source tissue in Bixa orellana: callus [Campos 2014]; leaf [Campos 2014]
Post-translational modification in Bixa orellana: protein degradation, inhibition, or activation by calcium, and phosphorylation at a conserved site of the catalytic domain are mechanisms by which plant enzyme HMGR is posttranslationally modulated [Campos 2014]; phosphoprotein (phosphorylation at a conserved site of the catalytic domain of enzyme HMGR) [Campos 2014]
Subunits in Bixa orellana: x * 63000-70000 [Campos 2014]
pH optimum in Bixa orellana: 7.2 (assay at) [Campos 2014]
Temperature optimum in Bixa orellana: 37 °C (assay at) [Campos 2014]
Oxidation stability in Bixa orellana: the catalytic activity of plant HMGR depends on free thiol groups and a reducing agent is used to protect their reduced state. DTT is better than 2-mercaptoethanol or glutathione for this purpose [Campos 2014]
Names used in Bixa orellana: 3-hydroxy-3-methylglutaryl CoA reductase [Campos 2014]; HMGR [Campos 2014]

Protein in Cucumis melo: studied in [Campos 2014]
Natural substrates and products in Cucumis melo: (R)-mevalonate + CoA + 2 NADP+ <=> (S)-3-hydroxy-3-methylglutaryl-CoA + 2 NADPH + 2 H+ [Campos 2014]; (S)-3-hydroxy-3-methylglutaryl-CoA + 2 NADPH + 2 H+ <=> (R)-mevalonate + CoA + 2 NADP+ [Campos 2014]
Substrates and products in Cucumis melo: assay method development: the eukaryotic enzyme HMGR catalyzes the stereospecific NADPH-dependent reductive deacylation of (3S)-HMG-CoA to (3R)-mevalonic acid. The HMGR assay reaction product is subsequently converted to mevalonolactone by heating in acid medium. The heat treatment also hydrolyses (S)-3-hydroxy-3-methylglutaryl-CoA to free hydroxy-3-methylglutaric acid and CoASH, analysis by TLC [Campos 2014]
Cofactors in Cucumis melo: NADP+ [Campos 2014]; NADPH [Campos 2014]
Metals and ions in Cucumis melo: Ca2+ (activates) [Campos 2014]
Activators (+) in Cucumis melo: DTT [Campos 2014]
Function in Cucumis melo: evolution (not only the sequence of the catalytic domain of enzyme HMGR but also its quaternary structure is conserved in high eukaryotes. HMGR is encoded by a multigene family) [Campos 2014]; metabolism (HMG-CoA reductase (HMGR) catalyzes the first committed step of the mevalonate pathway for isoprenoid biosynthesis, consisting in the NADPH-mediated reductive deacylation of HMG-CoA to mevalonic acid. The enzyme exerts a key regulatory role on the flux of the mevalonate pathway in all eukaryotes) [Campos 2014]; physiological function (in plants, the enzyme is critical not only for normal growth and development but also for the adaptation to diverse challenging conditions. Plant HMGR is controlled at transcriptional and posttranslational levels in response to many developmental and environmental signals such as phytohormones, calcium, calmodulin, light, wounding, elicitor treatment, and pathogen attack. Protein degradation, inhibition, or activation by calcium, and phosphorylation at a conserved site of the catalytic domain are mechanisms by which plant HMGR is posttranslationally modulated) [Campos 2014]
Localisation in Cucumis melo: endoplasmic reticulum membrane [Campos 2014]
Source tissue in Cucumis melo: fruit [Campos 2014]; pericarp [Campos 2014]
Post-translational modification in Cucumis melo: protein degradation, inhibition, or activation by calcium, and phosphorylation at a conserved site of the catalytic domain are mechanisms by which plant enzyme HMGR is posttranslationally modulated [Campos 2014]; phosphoprotein (phosphorylation at a conserved site of the catalytic domain of enzyme HMGR) [Campos 2014]
Subunits in Cucumis melo: x * 63000-70000 [Campos 2014]
pH optimum in Cucumis melo: 7.2 (assay at) [Campos 2014]
Temperature optimum in Cucumis melo: 37 °C (assay at) [Campos 2014]
Oxidation stability in Cucumis melo: the catalytic activity of plant HMGR depends on free thiol groups and a reducing agent is used to protect their reduced state. DTT is better than 2-mercaptoethanol or glutathione for this purpose [Campos 2014]
Names used in Cucumis melo: 3-hydroxy-3-methylglutaryl CoA reductase [Campos 2014]; HMGR [Campos 2014]

References:
[Arebalo 1984] Arebalo, R.E.; Mitchell, Jr., E.D. Cellular distribution of 3-hydroxy-3-methylglutaryl coenzyme A reductase and mevalonate kinase in leaves of Nepeta cataria (1984), Phytochemistry, 23, 13-18.
[Hedl 2002] Hedl, M.; Sutherlin, A.; Wilding, E.I.; Mazzulla, M.; McDevitt, D.; Lane, P.; Burgner, J.W.; Lehnbeuter, K.R.; Stauffacher, C.V.; Gwynn, M.N.; Rodwell, V.W. Enterococcus faecalis acetoacetyl-coenzyme A thiolase/3-hydroxy-3-methylglutaryl-coenzyme A reductase, a dual-function protein of isopentenyl diphosphate biosynthesis (2002), J. Bacteriol., 184, 2116-2122.
[Burse 2008] Burse, A.; Frick, S.; Schmidt, A.; Buechler, R.; Kunert, M.; Gershenzon, J.; Brandt, W.; Boland, W. Implication of HMGR in homeostasis of sequestered and de novo produced precursors of the iridoid biosynthesis in leaf beetle larvae (2008), Insect Biochem. Mol. Biol., 38, 76-88.
[Campos 2014] Campos, N.; Arro, M.; Ferrer, A.; Boronat, A. Determination of 3-hydroxy-3-methylglutaryl CoA reductase activity in plants (2014), Methods Mol. Biol., 1153, 21-40.